Selenium Oxides
Caenorhabditis elegans, Comparative Toxicogenomics Database, MeSH D064588

Interactions in context:
- GLRX-21 protein results in decreased susceptibility to Selenium Oxides (PMID 22560997)
- LEV-1 gene mutant form results in increased susceptibility to Selenium Oxides (PMID 22560997)
- SNB-1 protein mutant form inhibits the reaction [UNC-17 gene mutant form results in increased susceptibility to Selenium Oxides] (PMID 22560997)
- UNC-17 gene mutant form results in increased susceptibility to Selenium Oxides (PMID 22560997)
- UNC-29 gene mutant form results in increased susceptibility to Selenium Oxides (PMID 22560997)
- UNC-38 gene mutant form results in increased susceptibility to Selenium Oxides (PMID 22560997)
- UNC-49 gene mutant form results in increased susceptibility to Selenium Oxides (PMID 22560997)
- UNC-69 gene mutant form results in increased susceptibility to Selenium Oxides (PMID 22560997)
